superpathway of menaquinol-12 biosynthesis

Source: MetaCyc pathway diagram

Processes:
1. chorismate <=> isochorismate
   catalysed by: salicylate synthase; DhbC; PchA; isochorismate synthase [chloroplast]; isochorismate synthase; MenF (needs or is activated by Mg2+) (inhibited by L-dithiothreitol, N-ethylmaleimide, 2-mercaptoethanol); VibC; MenF; EntC
2. 2-oxoglutarate + isochorismate + H+ => CO2 + 2-succinyl-5-enolpyruvoyl-6-hydroxy-3-cyclohexene-1-carboxylate
   catalysed by: AT1G68890 [chloroplast]; 2-succinyl-5-enolpyruvyl-6-hydroxy-3-cyclohexene-1-carboxylate synthase; MenD; MenD (needs or is activated by Mn2+, Mg2+, thiamine diphosphate) (inhibited by tetrahydrothiamine diphosphate)
3. 2-succinyl-5-enolpyruvoyl-6-hydroxy-3-cyclohexene-1-carboxylate => pyruvate + (1R,6R)-6-hydroxy-2-succinylcyclohexa-2,4-diene-1-carboxylate
   catalysed by: MenH; AT1G68890 [chloroplast]
4. (1R,6R)-6-hydroxy-2-succinylcyclohexa-2,4-diene-1-carboxylate => H2O + 2-succinylbenzoate
   catalysed by: O-succinylbenzoate synthase; AT1G68890 [chloroplast]; MenC
5. coenzyme A + ATP + 2-succinylbenzoate => AMP + 4-(2'-carboxyphenyl)-4-oxobutyryl-CoA + diphosphate
   catalysed by: O-succinylbenzoate-CoA ligase; MenE; MenE (needs or is activated by Mg2+) (inhibited by diethylpyrocarbonate, Hg2+, Fe2+)
6. 4-(2'-carboxyphenyl)-4-oxobutyryl-CoA + H+ => 1,4-dihydroxy-2-naphthoyl-CoA + H2O
   catalysed by: MenB (needs or is activated by hydrogencarbonate) (inhibited by 1,4-dihydroxy-2-naphthoyl-CoA, nitrate); MenB
7. H2O + 1,4-dihydroxy-2-naphthoyl-CoA => coenzyme A + H+ + 2-carboxy-1,4-naphthoquinol
   catalysed by: DHNA-CoA thioesterase [peroxisome]; 1,4-dihydroxy-2-naphthoyl-CoA hydrolase; MenI; AT1G68890 [chloroplast]
8. (2E,6E)-farnesyl diphosphate + 9 IPP => 9 diphosphate + all-trans-dodecaprenyl diphosphate
9. H+ + 2-carboxy-1,4-naphthoquinol + all-trans-dodecaprenyl diphosphate => CO2 + diphosphate + DMK-12
10. DMK-12 + SAM => menaquinol-12 + SAH + H+

Identifier: PWY-5898
